OSW7 (SGD:S000001935)
Organism: Saccharomyces cerevisiae S288C
Type: Gene Ontology causal activity model

Annotated activities:
- OSW7 acts in ascospore wall assembly [genetic interaction: PMID 23966878]
- OSW7 has no recorded molecular function [no data found: GO_REF:0000015]
Other statements:
- OSW7 (located in endoplasmic reticulum) [high throughput direct assay: PMID 26928762]